Pathway figure: Canonical and non-canonical IFN signaling
Paper: Interferon-Based Therapeutics in Cancer Therapy: Past, Present, and Future. Kristina Vorona, et al. Int J Mol Sci. 2025 Dec;26(23). PMC12691938, F3
Candidate Homo sapiens genes, from OCR of the figure and alias matching: JAK1, TYK2, STAT1, STAT3, STAT2, STAT4, STAT6, IRF9, FOXO3

Caption: Canonical and non-canonical IFN signaling. Type I IFNs initiate signaling by binding to the common IFNAR receptor, forming a ternary complex with its IFNAR1 and IFNAR2 subunits. This triggers the sequential activation (phosphorylation) of the receptor-associated Jak1 and Tyk2 kinases. These kinases then phosphorylate downstream targets, including STAT proteins, as well as components of the MAPK and PI3K pathways. The canonical signaling pathway involves the formation of the pSTAT1, pSTAT2, and IRF9 (ISGF3) trimer, which moves to the nucleus, binds to ISRE, and triggers transcription of ISGS responsible for the antiviral and antibacterial response. There are many non-canonical signaling pathways, one of which is the formation of pSTAT1 homodimers and binding to GAS, followed by transcription of pro-inflammatory and pro-apoptotic genes. Non-canonical signaling also includes phosphorylation and formation of homo- and heterodimers of STAT3, STAT4, STAT5, and STAT6. Interactions with MAPK (mitogen-activated protein kinase) and PI3K (phosphoinositide 3-kinase) kinases can also occur, leading to various effects in the cell
